A compound

## Properties
- Formula: C11H20NO2SR

## Reactions
- Octanoyl-CoA + L-Cysteinyl-protein <=> this compound + CoA (R10590, EC 2.3.1.230)
- this compound + (2-Aminobenzoyl)acetate <=> 1-(2-Aminophenyl)decane-1,3-dione + CO2 + L-Cysteinyl-protein (R11589, EC 2.3.1.230)

## Pathways
- Phenazine biosynthesis (map00405)
- Metabolic pathways (map01100)
- Biosynthesis of secondary metabolites (map01110)

## Modules
- PQS (Pseudomonas quinolone signal) biosynthesis, anthranilate (+ octanoyl-CoA) => HHQ => PQS (M01065)

Name of this compound: S-Octanoyl-L-cysteinyl-protein
KEGG compound C21489

## Comment
- Generic compound in reaction hierarchy

## Cross-references
- PubChem: 333497472
